Pathway figure: Rufomycin BGC from Streptomyces atratus features a hybrid RiPP‐NRPS biosynthetic pathway
Paper: The Biarylitides: Understanding the Structure and Biosynthesis of a Fascinating Class of Cytochrome P450 Modified RiPP Natural Products. Leo Padva, et al. Chembiochem. 2025 Jan 29;26(7). PMC12002111, F13
Possible Homo sapiens genes, matched automatically to the figure's text: GBA1LP, OMA1, ABL2, RERE, CYP2B6

Caption: The rufomycin BGC from Streptomyces atratus features a hybrid RiPP‐NRPS biosynthetic pathway. The BGC contains genes encoding the precursor peptide BytA (MRYLH), the P450 enzyme RufO, NO synthase RufN, peptidase RufB, and nonribosomal peptide synthetase RufT. The biosynthetic pathway proceeds in two distinct phases: First, in the RiPP pathway, the precursor peptide BytA undergoes selective nitration at its tyrosine residue through the combined action of RufN and RufO, followed by RufB‐mediated peptide hydrolysis to release 3‐nitrotyrosine. Subsequently, in the NRPS pathway, the RufT synthetase incorporates this modified 3‐nitrotyrosine building block into the final rufomycin A scaffold, yielding a potent antitubercular cyclic peptide. This new biosynthetic logic exemplifies how RiPP machinery can be leveraged to generate noncanonical amino acids that serve as building blocks for nonribosomal assembly lines
